1-deoxy-D-xylulose 5-phosphate biosynthesis in Chromohalobacter israelensis (strain ATCC BAA-138 / DSM 3043 / CIP 106854 / NCIMB 13768 / 1H11) (Chromohalobacter salexigens)

Class: Metabolic intermediate biosynthesis

Sub-pathway: 1-deoxy-D-xylulose 5-phosphate from D-glyceraldehyde 3-phosphate and pyruvate
Step 1 of 1: 1-deoxy-D-xylulose-5-phosphate synthase, gene dxs (Csal_0099), UniProt Q1R1E5, EC 2.2.1.7
  D-glyceraldehyde 3-phosphate + pyruvate + H(+) = 1-deoxy-D-xylulose 5-phosphate + CO2 [RHEA:12605]
  Cofactors: Mg(2+), thiamine diphosphate
  Evidence for the pathway: by sequence model
